Left side:
- an N(2)-[(3R)-3-(2-saturated-acyloxy)acyl]-L-ornithine lipid [N2-[(3R)-3-(2-saturated-acyloxy)acyl]-L-ornithine zwitterion]: CHEBI:138473; formula C10H16N2O5R2, charge 0; SMILES *CC(=O)O[C@H](*)CC(=O)N[C@@H](CCC[NH3+])C(=O)[O-]
- S-adenosyl-L-methionine [S-adenosyl-L-methionine zwitterion]: CHEBI:59789; formula C15H23N6O5S, charge 1; SMILES C[S+](CC[C@H]([NH3+])C(=O)[O-])C[C@H]1O[C@@H](n2cnc3c(N)ncnc32)[C@H](O)[C@@H]1O
Right side:
- an N-methylornithine lipid [N5-methyl-N2-[(3R)-3-(acyloxy)acyl]-L-ornithine zwitterion]: CHEBI:138478; formula C11H18N2O5R2, charge 0; SMILES *CC(=O)O[C@H](*)CC(=O)N[C@@H](CCC[NH2+]C)C(=O)[O-]
- S-adenosyl-L-homocysteine [S-adenosyl-L-homocysteine zwitterion]: CHEBI:57856; formula C14H20N6O5S, charge 0; SMILES Nc1ncnc2c1ncn2[C@@H]1O[C@H](CSCC[C@H]([NH3+])C(=O)[O-])[C@@H](O)[C@H]1O
- H(+) [hydron]: CHEBI:15378; formula H, charge 1; SMILES [H+]
Reaction SMILES (left to right): *CC(=O)O[C@H](*)CC(=O)N[C@@H](CCC[NH3+])C(=O)[O-].C[S+](CC[C@H]([NH3+])C(=O)[O-])C[C@H]1O[C@@H](N2C=NC3=C2N=CN=C3N)[C@H](O)[C@@H]1O>>*CC(=O)O[C@H](*)CC(=O)N[C@@H](CCC[NH2+]C)C(=O)[O-].NC1=NC=NC2=C1N=CN2[C@@H]1O[C@H](CSCC[C@H]([NH3+])C(=O)[O-])[C@@H](O)[C@H]1O.[H+]
Status: approved, chemically balanced.

Literature: PMID:25925947

These participants make up RHEA:55028: an N(2)-[(3R)-3-(2-saturated-acyloxy)acyl]-L-ornithine lipid + S-adenosyl-L-methionine = an N-methylornithine lipid + S-adenosyl-L-homocysteine + H(+)
Cross-references: MetaCyc RXN-18674; KEGG R11798
Comment: RHEA:55028 part of RHEA:20461
